granulocyte-macrophage colony-stimulating factor receptor alpha
KEGG ortholog K05066
Symbol: CSF2RA, GMCSFR, CD116

Pathways:
- Cytokine-cytokine receptor interaction (map04060)
- JAK-STAT signaling pathway (map04630)
- Hematopoietic cell lineage (map04640)
- Pathways in cancer (map05200)

Diseases:
- Congenital pulmonary alveolar proteinosis (H01122)

Functional classification:
- KEGG Orthology (KO) > Brite Hierarchies > Protein families: signaling and cellular processes > Cytokine receptors
- KEGG Orthology (KO) > Brite Hierarchies > Protein families: signaling and cellular processes > CD molecules
- Cytokine receptors > Interleukin receptor families > IL3 receptor family
- CD molecules > Proteins

Genes in model organisms:
- Homo sapiens (human): CSF2RA
- Mus musculus (house mouse): Csf2ra
- Rattus norvegicus (rat): Csf2ra

References:
- Gearing DP et al. Expression cloning of a receptor for human granulocyte-macrophage colony-stimulating factor. EMBO J 8:3667-76 (1989) PMID:2555171
- Son BK et al. Granulocyte macrophage colony-stimulating factor is required for aortic dissection/intramural haematoma. Nat Commun 6:6994 (2015) doi:10.1038/ncomms7994
